ditryptophenaline biosynthesis cytochrome P450 monooxygenase
KEGG ortholog K21477
Symbol: DTPC
EC: 1.-.-.-

Reactions catalysed:
  2 N-Methyl-cyclo(L-Trp-L-Phe) <=> (-)-Ditryptophenaline (R12415)

Pathways:
  Biosynthesis of various other secondary metabolites (map00997)
  Metabolic pathways (map01100)
  Biosynthesis of secondary metabolites (map01110)

Modules:
  Ditryptophenaline biosynthesis, tryptophan + phenylalanine => ditryptophenaline (M00891)

Cross-references:
  COG: COG2124

References:
  Saruwatari T et al. Cytochrome P450 as dimerization catalyst in diketopiperazine alkaloid biosynthesis. Chembiochem 15:656-9 (2014) doi:10.1002/cbic.201300751
